UDP-yelosamine biosynthesis, UDP-GlcNAc => UDP-yelosamine
KEGG module M01033
Type: Pathway module

## Reaction steps
1) UDP-N-acetyl-alpha-D-glucosamine => UDP-2-acetamido-4-dehydro-2,6-dideoxyglucose. UDP-N-acetyl-alpha-D-glucosamine <=> UDP-2-acetamido-4-dehydro-2,6-dideoxyglucose + H2O (R10266, EC 4.2.1.135); catalysed by UDP-N-acetylglucosamine 4,6-dehydratase (wbpM, wbgZ, K24300).
2) UDP-2-acetamido-4-dehydro-2,6-dideoxyglucose => UDP-2-acetamido-4-amino-2,4,6-trideoxy-D-galactose. UDP-2-acetamido-4-dehydro-2,6-dideoxyglucose + L-Glutamate <=> UDP-2-acetamido-4-amino-2,4,6-trideoxy-D-galactose + 2-Oxoglutarate (R13442, EC 2.6.1.-); catalysed by UDP-4-amino-4,6-dideoxy-N-acetyl-beta-L-altrosamine / UDP-2-acetamido-4-dehydro-2,6-dideoxyglucose transaminase (aatB, pat, K25626).
3) UDP-2-acetamido-4-amino-2,4,6-trideoxy-D-galactose => UDP-yelosamine. ATP + UDP-2-acetamido-4-amino-2,4,6-trideoxy-D-galactose + 2-Oxoglutarate <=> ADP + Orthophosphate + UDP-yelosamine (R13401, EC 6.3.2.65); catalysed by UDP-2-acetamido-4-amino-2,4,6-trideoxy-alpha-D-galactose:2-oxoglutarate ligase (pyl, K27969).

## Required orthologs, block by block
1) UDP-N-acetylglucosamine 4,6-dehydratase (wbpM, wbgZ, K24300)
2) UDP-4-amino-4,6-dideoxy-N-acetyl-beta-L-altrosamine / UDP-2-acetamido-4-dehydro-2,6-dideoxyglucose transaminase (aatB, pat, K25626)
3) UDP-2-acetamido-4-amino-2,4,6-trideoxy-alpha-D-galactose:2-oxoglutarate ligase (pyl, K27969)

## Logical definition
K24300 K25626 K27969

## Pathways
- O-Antigen nucleotide sugar biosynthesis (map00541)
- Metabolic pathways (map01100)
- Biosynthesis of nucleotide sugars (map01250)
